Ortholog: 5-amino-6-(5-phospho-D-ribitylamino)uracil phosphatase
KEGG ortholog K21063
EC: 3.1.3.104

[Reactions catalysed]
5-Amino-6-(5'-phospho-D-ribitylamino)uracil + H2O <=> 5-Amino-6-(1-D-ribitylamino)uracil + Orthophosphate (R07280)

[Pathways]
Riboflavin metabolism (map00740)
Metabolic pathways (map01100)
Biosynthesis of secondary metabolites (map01110)
Biosynthesis of cofactors (map01240)

[Modules]
Riboflavin biosynthesis, plants and bacteria, GTP => riboflavin/FMN/FAD (M00125)

[Functional classification]
Enzymes > 3. Hydrolases > 3.1  Acting on ester bonds > 3.1.3  Phosphoric-monoester hydrolases > 3.1.3.104  5-amino-6-(5-phospho-D-ribitylamino)uracil phosphatase

[Cross-references]
COG: COG1011
GO: 0043726

[References]
London N et al. Covalent docking predicts substrates for haloalkanoate dehalogenase superfamily phosphatases. Biochemistry 54:528-37 (2015) PMID:25513739
